Caption: (A) Cholesterol deficiency. When the cholesterol content of ER membranes falls below 5 mol% of its total lipids, Scap binds COPII proteins, which incorporate the Scap/SREBP complex into COPII-coated vesicles that move to the Golgi. In the Golgi, SREBPs are cleaved by two proteases, S1P and S2P, allowing the active portion to enter the nucleus where it activates genes that increase cholesterol synthesis and uptake.(B) Cholesterol excess. When ER cholesterol rises above 5 mol% of membrane lipids, cholesterol binds to Scap, thereby causing Scap to bind to Insig. This releases COPII proteins, abrogating transport to the Golgi. The fall in nuclear SREBP reduces transcription of genes for cholesterol synthesis and uptake.
Paper: A Century of Cholesterol and Coronaries: From Plaques to Genes to Statins. Joseph L. Goldstein, et al. Cell. ;161(1):161-172. PMC4525717, F3
Pathway figure: A Century of Cholesterol and Coronaries: From Plaques to Genes to Statins
